L-leucine biosynthesis in Acinetobacter baumannii (strain ACICU)

Class: Amino-acid biosynthesis

Sub-pathway: L-leucine from 3-methyl-2-oxobutanoate
Step 2 of 4: 3-isopropylmalate dehydratase large subunit, gene leuC (ACICU_00425), UniProt B2I359, EC 4.2.1.33
  (2R,3S)-3-isopropylmalate = (2S)-2-isopropylmalate [RHEA:32287]
  Cofactors: [4Fe-4S] cluster
  Evidence for the pathway: by sequence model
Step 2 of 4: 3-isopropylmalate dehydratase small subunit, gene leuD (ACICU_00426), UniProt B2I360, EC 4.2.1.33
  (2R,3S)-3-isopropylmalate = (2S)-2-isopropylmalate [RHEA:32287]
  Evidence for the pathway: by sequence model
